A biosynthetic gene cluster
Organism: Oscillatoria nigro-viridis PCC 7112 (NCBI taxon 179408)
Biosynthetic class: ribosomal, RiPP (RiPP type Cyanobactin)
Locus: CP003614.1, positions 4308240-4321209
Annotation: completeness complete, quality questionable.

Genes, in cluster order
VirA (Osc7112_3648, AFZ08002.1; 666 aa, + strand): N-terminal protease. predicted role: biosynthetic; domains Peptidase_S8, cyanobactin_synth
VirB (Osc7112_3649, AFZ08003.1; 83 aa, + strand): hypothetical protein
VirC (Osc7112_3650, AFZ08004.1; 252 aa, + strand): hypothetical protein
VirD (Osc7112_3651, AFZ08005.1; 776 aa, + strand): Heterocyclase. predicted role: biosynthetic, additional; domains Cyanobactin_D_RRE, Goadsporin_CD_RRE, NHLP_CD_RRE, YcaO, TIGR03604
VirE (Osc7112_3652, AFZ08006.1; 75 aa, + strand): Precursor peptide. predicted role: biosynthetic; domains TIGR03678, cyanobactin_precursor
VirF1 (Osc7112_3653, AFZ08007.1; 613 aa, + strand): Methyltransferase-putative prenyl transferase. predicted role: biosynthetic, additional; domain order oMT
VirF2 (Osc7112_3654, AFZ08008.1; 320 aa, + strand): Prenyl transferase
VirG (Osc7112_3655, AFZ08009.1; 1292 aa, + strand): C-terminal protease. predicted role: biosynthetic; domains PF00881, Peptidase_S8, cyanobactin_synth

References: PMID 23911585, doi:10.1016/j.chembiol.2013.06.015

This cluster makes viridisamide A (MIBiG BGC0000471).

Compounds
viridisamide A: C24H33N3O3S, 443.2240 Da; class Linear; SMILES CC(C)(C=C)NC(C(NC(C(C)CC)C1=NC(C(OC)=O)=CS1)=O)CC2=CC=CC=C2; structure evidence: NMR [doi:10.1016/j.chembiol.2013.06.015]; database ids pubchem:402380609